LETM1 domain-containing protein LETM2, mitochondrial
KEGG ortholog K28790
Symbol: LETM2, SLC55A2

Genes in model organisms:
Homo sapiens (human): LETM2
Rattus norvegicus (rat): Letm2
